iJN746: Intracellular demand
Organism: Pseudomonas putida KT2440
12 reactions.

Boundary reactions, cytosol, leaves the system: Aminoacetaldehyde; C10:0-Medium-chain length Polyhydroxyalkanoate.; C12:0-Medium-chain length Polyhydroxyalkanoate.; C12:1-Medium-chain length Polyhydroxyalkanoate.; C14:0-Medium-chain length Polyhydroxyalkanoate.; C14:1-Medium-chain length Polyhydroxyalkanoate.; C6:0-Medium-chain length Polyhydroxyalkanoate; C8:0-Medium-chain length Polyhydroxyalkanoate.; 5'-Deoxyadenosine; Formaldehyde; Medium-chain length Polyhydroxyalkanoate (Total); Pentanal.